Cefamandole nafate (USP)
KEGG drug D00909
Also called: Mandol (TN)

Properties:
  Formula: C19H17N6O6S2. Na
  Exact mass: 512.0549
  Mol weight: 512.50

Efficacy:
  Antibacterial, Cell wall biosynthesis inhibitor

Targets:
  penicillin binding protein

Pathways of the targets:
  Peptidoglycan biosynthesis (ko00550)

Class:
  Antibacterial
  DG01710  beta-Lactam antibiotic
  DG01714  Cephalosporin skeleton group
  DG01488  Cephem
  DG01775  Second-generation cephalosporin

Classification:
  Anatomical Therapeutic Chemical (ATC) classification > J ANTIINFECTIVES FOR SYSTEMIC USE > J01 ANTIBACTERIALS FOR SYSTEMIC USE > J01D OTHER BETA-LACTAM ANTIBACTERIALS > J01DC Second-generation cephalosporins > J01DC03 Cefamandole
  Drug groups > Antibacterial > DG01710  beta-Lactam antibiotic > DG01714  Cephalosporin skeleton group > DG01488  Cephem > DG00559  Cefamandole
  Drug groups > Antibacterial > DG01775  Second-generation cephalosporin > DG00559  Cefamandole
  Antimicrobials > Antibacterials > Cell wall biosynthesis inhibitor, beta-lactam > Second-generation cephalosporin

Comment:
  Same as: C08102
  ATC code: J01DC03
  Chemical structure group: DG00559

Cross-references:
  CAS: 42540-40-9
  PubChem: 7847972
  ChEBI: 3481
  LigandBox: D00909
  NIKKAJI: J16.603K
